One subsystem of iEcE24377_1341, a genome-scale metabolic model of Escherichia coli O139:H28 str. E24377A: 4 reactions and 6 genes.

1. Raffinose hydrolase, EC 3.2.1.26
   H2O + Raffinose => D-Fructose + Melibiose  (periplasm)
   Genes: EcE24377A_2649

2. D Galactosamine transport via PEPPyr  periplasm
   D Galactosamine [periplasm] + Phosphoenolpyruvate [cytosol] => D Galactosamine 6 phosphate [cytosol] + Pyruvate [cytosol]
   Genes: agaF and agaB and agaC and agaD

3. N Acetyl D Galactosamine 6 phosphate isomerase, EC 5.3.1.-
   D Galactosamine 6 phosphate + H2O => Ammonium + D-Tagatose 6-phosphate  (cytosol)
   Genes: agaI

4. D Galactosamine 6 phosphate isomerase
   N Acetyl D galactosamine 6 phosphate + H2O => D Galactosamine 6 phosphate + Ammonium  (cytosol)
   Genes: agaI

Genes: agaI, EcE24377A_2649, agaF, agaB, agaC, agaD

Subsystem: Alternate Carbon source